LPS lipid A biosynthesis in Maricaulis maris (strain MCS10) (Caulobacter maris)

Class: Bacterial outer membrane biogenesis

Member: Bifunctional protein GlmU, gene glmU (Mmar10_0970), UniProt Q0AR24, EC 2.7.7.23, 2.3.1.157
  alpha-D-glucosamine 1-phosphate + acetyl-CoA = N-acetyl-alpha-D-glucosamine 1-phosphate + CoA + H(+) [RHEA:13725]
  N-acetyl-alpha-D-glucosamine 1-phosphate + UTP + H(+) = UDP-N-acetyl-alpha-D-glucosamine + diphosphate [RHEA:13509]
  Cofactors: Mg(2+)
  Location: Cytoplasm
  Evidence for the pathway: by sequence model
Member: UDP-3-O-acylglucosamine N-acyltransferase, gene lpxD (Mmar10_1390), UniProt Q0APV5, EC 2.3.1.191
  a UDP-3-O-[(3R)-3-hydroxyacyl]-alpha-D-glucosamine + a (3R)-hydroxyacyl-[ACP] = a UDP-2-N,3-O-bis[(3R)-3-hydroxyacyl]-alpha-D-glucosamine + holo-[ACP] + H(+) [RHEA:53836]
  Evidence for the pathway: by sequence model
